Pathway: lipoprotein biosynthesis (signal peptide cleavage)
Organism: Campylobacter jejuni (strain RM1221)

Class: Protein modification

Member: Lipoprotein signal peptidase, gene lspA (CJE0410), UniProt Q5HWA6, EC 3.4.23.36
  Release of signal peptides from bacterial membrane prolipoproteins. Hydrolyzes -Xaa-Yaa-Zaa-|-(S,diacylglyceryl)Cys-, in which Xaa is hydrophobic (preferably Leu), and Yaa (Ala or Ser) and Zaa (Gly or Ala) have small, neutral side chains.
  Location: Cell inner membrane; Multi-pass membrane protein
  Function: This protein specifically catalyzes the removal of signal peptides from prolipoproteins.
  Evidence for the pathway: by sequence model
